Organism: Gloeothece citriformis (strain PCC 7424) (Cyanothece sp. (strain PCC 7424))

Member: Glucose-6-phosphate isomerase, gene pgi (PCC7424_3777), UniProt B7KJ74, EC 5.3.1.9
  alpha-D-glucose 6-phosphate = beta-D-fructose 6-phosphate [RHEA:11816]
  Location: Cytoplasm
  Function: Catalyzes the reversible isomerization of glucose-6-phosphate to fructose-6-phosphate.
  Evidence for the pathway: by sequence model
Member: Triosephosphate isomerase, gene tpiA (PCC7424_4008), UniProt B7KL10, EC 5.3.1.1
  D-glyceraldehyde 3-phosphate = dihydroxyacetone phosphate [RHEA:18585]
  Location: Cytoplasm
  Function: Involved in the gluconeogenesis. Catalyzes stereospecifically the conversion of dihydroxyacetone phosphate (DHAP) to D-glyceraldehyde-3-phosphate (G3P).
  Evidence for the pathway: by sequence model

Pathway: gluconeogenesis (carbohydrate biosynthesis) in Gloeothece citriformis (strain PCC 7424) (Cyanothece sp. (strain PCC 7424)).
